Organism: Haemophilus ducreyi (strain 35000HP / ATCC 700724)

Sub-pathway: S-adenosyl-L-methionine from L-methionine
Step 1 of 1: S-adenosylmethionine synthase, gene metK (HD_0569), UniProt Q7VNG7, EC 2.5.1.6
  L-methionine + ATP + H2O = S-adenosyl-L-methionine + phosphate + diphosphate [RHEA:21080]
  Cofactors: Mg(2+), K(+)
  Location: Cytoplasm
  Function: Catalyzes the formation of S-adenosylmethionine (AdoMet) from methionine and ATP. The overall synthetic reaction is composed of two sequential steps, AdoMet formation and the subsequent tripolyphosphate hydrolysis which occurs prior to release of AdoMet from the enzyme.
  Evidence for the pathway: by sequence model

Pathway: S-adenosyl-L-methionine biosynthesis (amino-acid biosynthesis) in Haemophilus ducreyi (strain 35000HP / ATCC 700724).
